Plant sphingolipid synthesis
How Very-Long-Chain Fatty Acids Could Signal Stressful Conditions in Plants?. Antoine De Bigault Du Granrut, et al. Front Plant Sci. 2016;7:1490. PMC5067520, F2

Plant sphingolipid synthesis. (A) The four classes of plant sphingolipids (from Cacas et al., ). The left panel displays the nine molecular species of long-chain bases found in plants, from top to bottom: sphinganine/dihydrosphingosine, d18:0; sphingosine/sphing-4(trans)-enine, d18:1Δ4(E); sphing-8(trans)-enine, d18:1Δ8(E); sphing-8(cis)-enine, d18:1Δ8(Z); sphinga-4,8(trans, trans)-dienine, d18:1Δ4, 8(E, E); sphinga-4,8(trans, cis)-dienine, d18:1Δ4, 8(E, Z); phytosphingosine/4-hydroxysphinganine, t18:0; 4-hydroxysphing-8(trans)-enine, t18:1Δ8(E); 4-hydroxysphing-8(cis)-enine, t18:1Δ8(Z). On the right panel (from top to bottom) are showed a ceramide (sphing-4(trans)-enine-N-octadecanoic acid), a glucosylceramide (Glucosyl-O-β-ceramide (sphing-4(trans)-enine-N-octadec-9(cis)-enoic acid)) and a glycosyl-inositolphosphoryl-ceramide (N-acetylglucosamine-glucuronic acid-inositolphosphoryl-ceramide (4-hydroxysphing-8(cis)-enine-N-tetracosanoic acid)). (B) In situ simplified view of the plant sphingolipid biosynthesis pathway. Except for the serine and palmitoyl-CoA precursors, sphingolipid metabolites appear in colored rectangles: green for long-chain bases, orange for ceramides and red for final products like glucosylceramides (GluCer) and glycosyl-inositolphosphoryl-ceramides (GIPC). Nomenclature for ceramide is as follows: for instance, d18:0-16:0 indicates that the long-chain base corresponds to sphinganine and the fatty acid is a palmitoyl moiety, respectively. Enzymes are written in red. Abbreviations: CerS, ceramide synthase; DAG, diacylglycerol; FAHase, fatty acid hydroxylase; GCS, glucosylceramide synthase; GTase, glycosyl-transferase; IPCS, inositolphosphoryl-ceramide synthase; IPUT1, INOSITOLPHOSPHORYL-CERAMIDE GLUCURONOSYL-TRANSFERASE 1; LCB, long-chain base; LCB DESase, LCB desaturase; LCB OHase, LCB hydroxylase; LCFA, long-chain fatty acid; LOH, LAG ONE HOMOLOG; PI, phosphatidylinositol; SPT/FBR11, serine palmitoyl-CoA transferase/FUMONISIN-RESITANT 11; SLD1,2, SPHINGOLIPID LCB Δ8 DESAUTRASE 1,2; UDP-Glc, uridine diphosphate-glucose; VLCFA, very-long-chain fatty acid.

Possible Homo sapiens genes, matched automatically to the figure's text: AGXT, CLTB, GIPC1
